A drug

## Properties
  Formula: C18H12F6N6O
  Exact mass: 442.0977
  Mol weight: 442.3179

## Efficacy
  Antineoplastic, Nuclear export inhibitor

## Targets
  XPO1

## Pathways of the targets
  RNA transport (hsa03013)

Name of this drug: Verdinexor (USAN/INN)
KEGG drug D11223

## Classification
  Target-based classification of drugs > Transporters > Other transporters > Channels and pores (TC:1) > XPO1

## Comment
  Treatment of canine lymphorma

## Cross-references
  CAS: 1392136-43-4
  PubChem: 384585201
  ChEMBL: CHEMBL3545187
